Organism: Homo sapiens
Source: CORUM
Cell line: Brij 96 lysate of HEK 293 cells
Purification: coimmunoprecipitation
Reference: PMID 15004227

Subunits (4):
- GNB1 (G protein subunit beta 1): Guanine nucleotide-binding protein G(I)/G(S)/G(T) subunit beta-1
- GNAQ (G protein subunit alpha q): Guanine nucleotide-binding protein G(q) subunit alpha
- ADGRG1 (adhesion G protein-coupled receptor G1): Adhesion G-protein coupled receptor G1
- CD81 (CD81 molecule): CD81 antigen

Complex: ADGRG1-CD81-GNAQ/11-GNB1 complex
The central role of CD81 (and CD9 when present) suggests possible scaffolding functions for CD81 and CD9 in GPR56 signaling. The Gbeta peptide identified by mass spectrometry is a sequence common to beta subunits 1-4, and the anti-Gbeta antiserum recognizes all four subunits. Since the authors did not specify Gbeta peptide, we used isoform GNB1. Since the quality of commercially available antisera specific for G(alpha)q or G(alpha)11 did not allow to assess their individual associations with CD9 and CD81, we used G(alpha)q.
Synonyms: GPR56-CD81-Galpha(q/11)-Gbeta complex
Functions: G protein-coupled receptor signaling pathway
